MNXR113539: malonyl-CoA:2-hydroxybenzoyl-CoA malonyltransferase

Reaction: malonyl-CoA (MNXM1106093) + 2-hydroxybenzoyl-CoA (MNXM1364304) = CO2 (MNXM13) + 2 CoA (MNXM727276) + 4-hydroxycoumarin (MNXM729045)
Mass and charge balanced.
Compounds:
- malonyl-CoA (MNXM1106093; chebi:57384), C24H33N7O19P3S, charge -5, SMILES CC(C)(COP(=O)([O-])OP(=O)([O-])OC[C@H]1O[C@@H](N2C=NC3=C2N=CN=C3N)[C@H](O)[C@@H]1OP(=O)([O-])[O-])[C@@H](O)C(=O)NCCC(=O)NCCSC(=O)CC(=O)[O-]
- 2-hydroxybenzoyl-CoA (MNXM1364304; chebi:67148), C28H36N7O18P3S, charge -4, SMILES CC(C)(COP(=O)([O-])OP(=O)([O-])OC[C@H]1O[C@@H](N2C=NC3=C2N=CN=C3N)[C@H](O)[C@@H]1OP(=O)([O-])[O-])[C@@H](O)C(=O)NCCC(=O)NCCSC(=O)C1=C(O)C=CC=C1
- CO2 (MNXM13; chebi:16526), CO2, charge 0, SMILES O=C=O
- CoA (MNXM727276; chebi:57287), C21H32N7O16P3S, charge -4, SMILES CC(C)(COP(=O)([O-])OP(=O)([O-])OC[C@H]1O[C@@H](N2C=NC3=C2N=CN=C3N)[C@H](O)[C@@H]1OP(=O)([O-])[O-])[C@@H](O)C(=O)NCCC(=O)NCCS
- 4-hydroxycoumarin (MNXM729045; chebi:77858), C9H5O3, charge -1, SMILES O=C1C=C([O-])C2=C(C=CC=C2)O1
EC numbers: 2.3.1.208 (4-hydroxycoumarin synthase)

The same reaction in each source database:
- KEGG R10173 (malonyl-CoA:2-hydroxybenzoyl-CoA malonyltransferase): Malonyl-CoA + 2-Hydroxybenzoyl-CoA <=> 2 CoA + 4-Hydroxycoumarin + CO2
- MetaCyc RXN-11171: salicyl-CoA + malonyl-CoA + H+ => 4-hydroxycoumarin + 2 coenzyme A + CO2
- Rhea 34175: 2-hydroxybenzoyl-CoA + malonyl-CoA = 4-hydroxycoumarin + CO2 + 2 CoA
- ModelSEED rxn40060 (malonyl-CoA:2-hydroxybenzoyl-CoA malonyltransferase): Malonyl-CoA + 2-hydroxybenzoyl-CoA = 2 CoA + CO2 + 4-Hydroxycoumarin
- ModelSEED rxn43612: Malonyl-CoA + 2-hydroxybenzoyl-CoA = 2 CoA + CO2 + 4-coumarinol
